Relations between molecules in a Homo sapiens pathway from INOH.
These relations were computed from reaction records, so a cited paper may support only one of the underlying steps. Where INOH names a whole class, such as kinases, every member is listed, tested or not.

- Each of 2-Oxo-glutaric acid, L-glutamic acid, N(2)-succinyl-L-ornithine, N-succinyl-L-glutamic 5-semialdehyde is consumed under control of OAT.
- Each of 2-Oxo-glutaric acid, N(2)-succinyl-L-ornithine is used to produce L-glutamic acid, N-succinyl-L-glutamic 5-semialdehyde.
- Each of L-glutamic acid, N-succinyl-L-glutamic 5-semialdehyde is used to produce 2-Oxo-glutaric acid, N(2)-succinyl-L-ornithine.
- OAT controls production of 2-Oxo-glutaric acid, L-glutamic acid, N(2)-succinyl-L-ornithine, N-succinyl-L-glutamic 5-semialdehyde.
- 2-Oxo-glutaric acid reacts with N(2)-succinyl-L-ornithine.
- L-glutamic acid reacts with N-succinyl-L-glutamic 5-semialdehyde.

Genes (1): OAT
Small molecules (4): 2-Oxo-glutaric acid; L-glutamic acid; N(2)-succinyl-L-ornithine; N-succinyl-L-glutamic 5-semialdehyde

Pathway: 2-Oxo-glutaric acid + N2-Succinyl-L-ornithine = L-Glutamic acid + N2-Succinyl-L-glutamate 5-semialdehyde ( Arginine and Proline metabolism )